Pathway: L-histidine biosynthesis
Organism: Trichlorobacter lovleyi (strain ATCC BAA-1151 / DSM 17278 / SZ) (Geobacter lovleyi)

Class: Amino-acid biosynthesis

Sub-pathway: L-histidine from 5-phospho-alpha-D-ribose 1-diphosphate
Step 1 of 9: ATP phosphoribosyltransferase, gene hisG (Glov_1119), UniProt B3E6L6, EC 2.4.2.17
  1-(5-phospho-beta-D-ribosyl)-ATP + diphosphate = 5-phospho-alpha-D-ribose 1-diphosphate + ATP [RHEA:18473]
  Cofactors: Mg(2+)
  Regulation: Feedback inhibited by histidine.
  Location: Cytoplasm
  Function: Catalyzes the condensation of ATP and 5-phosphoribose 1-diphosphate to form N'-(5'-phosphoribosyl)-ATP (PR-ATP). Has a crucial role in the pathway because the rate of histidine biosynthesis seems to be controlled primarily by regulation of HisG enzymatic activity.
  Evidence for the pathway: by sequence model
Step 2 of 9: Phosphoribosyl-ATP pyrophosphatase, gene hisE (Glov_1017), UniProt B3E616, EC 3.6.1.31
  1-(5-phospho-beta-D-ribosyl)-ATP + H2O = 1-(5-phospho-beta-D-ribosyl)-5'-AMP + diphosphate + H(+) [RHEA:22828]
  Location: Cytoplasm
  Evidence for the pathway: by sequence model
Step 3 of 9: Phosphoribosyl-AMP cyclohydrolase, gene hisI (Glov_1120), UniProt B3E6L7, EC 3.5.4.19
  1-(5-phospho-beta-D-ribosyl)-5'-AMP + H2O = 1-(5-phospho-beta-D-ribosyl)-5-[(5-phospho-beta-D-ribosylamino)methylideneamino]imidazole-4-carboxamide [RHEA:20049]
  Cofactors: Mg(2+), Zn(2+)
  Location: Cytoplasm
  Function: Catalyzes the hydrolysis of the adenine ring of phosphoribosyl-AMP.
  Evidence for the pathway: by sequence model
Step 4 of 9: 1-(5-phosphoribosyl)-5-[(5-phosphoribosylamino)methylideneamino] imidazole-4-carboxamide isomerase, gene hisA (Glov_1019), UniProt B3E618, EC 5.3.1.16
  1-(5-phospho-beta-D-ribosyl)-5-[(5-phospho-beta-D-ribosylamino)methylideneamino]imidazole-4-carboxamide = 5-[(5-phospho-1-deoxy-D-ribulos-1-ylimino)methylamino]-1-(5-phospho-beta-D-ribosyl)imidazole-4-carboxamide [RHEA:15469]
  Location: Cytoplasm
  Evidence for the pathway: by sequence model
Step 5 of 9: Imidazole glycerol phosphate synthase subunit HisF, gene hisF (Glov_1018), UniProt B3E617, EC 4.3.2.10
  5-[(5-phospho-1-deoxy-D-ribulos-1-ylimino)methylamino]-1-(5-phospho-beta-D-ribosyl)imidazole-4-carboxamide + L-glutamine = D-erythro-1-(imidazol-4-yl)glycerol 3-phosphate + 5-amino-1-(5-phospho-beta-D-ribosyl)imidazole-4-carboxamide + L-glutamate + H(+) [RHEA:24793]
  Location: Cytoplasm
  Function: IGPS catalyzes the conversion of PRFAR and glutamine to IGP, AICAR and glutamate. The HisF subunit catalyzes the cyclization activity that produces IGP and AICAR from PRFAR using the ammonia provided by the HisH subunit.
  Evidence for the pathway: by sequence model
Step 6 of 9: Imidazoleglycerol-phosphate dehydratase, gene hisB (Glov_0825), UniProt B3E4Y5, EC 4.2.1.19
  D-erythro-1-(imidazol-4-yl)glycerol 3-phosphate = 3-(imidazol-4-yl)-2-oxopropyl phosphate + H2O [RHEA:11040]
  Location: Cytoplasm
  Evidence for the pathway: by sequence model
